# The BlyA Holin (BlyA Holin) Family (TC 1.E.17)

Transporter Classification Database family. Class 1: Channels/Pores; subclass 1.E: Holins.

The BlyA membrane protein and the BlyB soluble accessory protein are encoded on the conserved cp32 plasmid of Borrelia burgdorferi which can be packaged into a bacteriophage particle. These two proteins had previously been proposed to comprise a hemolysis system, but Damman et al. (2000) provided evidence that BlyAB functions as a prophage-encoded holin system. BlyA promotes endolysin-dependent lysis of an induced lambda lysogen that is defective for the lambda holin S gene. The holin pores are generally stable and nonspecific, allowing endolysin access to the peptidoglycan.

Introduction of the Borrelia burgdorferi blyAB locus into Escherichia coli causes a hemolytic phenotype that is dependent on the E. coli clyA (hlyE, sheA) gene (1.C.10.1.1). Expression of blyA in E. coli causes damage to the E. coli cell envelope and a clyA-dependent hemolytic phenotype, regardless whether blyB is present or absent. The expression of blyB in E. coli, on the other hand, did not have obvious phenotypic effects. Transcriptional studies demonstrated that the clyA gene is not induced in E. coli cells expressing blyA. Furthermore, protein analyses suggested that the impairment of the E. coli cell envelope by BlyA is responsible for the emergence of the hemolytic activity as it allows latent intracellular ClyA protein, derived from basal-level expression of the clyA gene, to leak into the medium and to lyse erythrocytes. These findings are compatible with the presumption that BlyA functions as a membrane-active holin (Ludwig et al. 2008).

The physiologically relevant transport reaction believed to be catalyzed by BlyA is:

Endolysin (in) → Endolysin (out)